One subsystem of iCN718, a genome-scale metabolic model of Acinetobacter baumannii AYE: 1 reaction.

1. D gluconate transport via proton symport
   D Gluconate C6H11O7 [extracellular space] + H+ [extracellular space] → D Gluconate C6H11O7 [cytosol] + H+ [cytosol]

Subsystem: GLUC transport